Caption: The pathway of starch degradation in (A) leaves and of starch synthesis in (B) storage organs. (A) Starch is degraded through a series of enzymatic steps to maltose and glucose. These are transported from the chloroplast by either the maltose export (MEX) or plastidial glucose transport (pGlcT) proteins. Within the cytosol, they are converted to sucrose for further transport. (B) There are two pathways of starch synthesis in vascular plants. One is shared in all plants (blue arrows), while the other is present only in cereal endosperm (red arrows). Sucrose is degraded to glucose 6-phosphate, which is transported into amyloplasts by the glucose 6-phosphate/phosphate transporter (GPT). The ADP-glucose pyrophosphorylase step within the amyloplast utilizes ATP, which is imported into the amyloplast by the plastidial ATP/ADP transporter (NTT). Within cereal endosperm, ADP-glucose is synthesized extraplastidially and is imported into amyloplasts by the Brittle-1 transporter.
Paper: Starch Trek: The Search for Yield. James R. Lloyd, et al. Front Plant Sci. 2018;9:1930. PMC6348371, F1
Pathway figure: The pathway of starch degradation in (A) leaves and of starch synthesis in (B) storage organs
